# GRIK1+GRIK5
Organism: Homo sapiens
Identifier: complex of P39086_Q16478

Regulation collected from pathway and interaction resources:
- GLS2+SLC17A6 complex acts on GRIK1+GRIK5 [CellChatDB, CellPhoneDB; PMID 24155668, 31776169, 32594024]
- GLS2+SLC17A7 complex acts on GRIK1+GRIK5 [CellChatDB, CellPhoneDB; PMID 24155668, 31776169, 32594024]
- GLS2+SLC17A8 complex acts on GRIK1+GRIK5 [CellChatDB, CellPhoneDB; PMID 24155668, 31776169, 32594024]
- GLS2+SLC1A1 complex acts on GRIK1+GRIK5 [CellChatDB, CellPhoneDB; PMID 24155668, 31776169, 32594024]
- GLS2+SLC1A2 complex acts on GRIK1+GRIK5 [CellChatDB, CellPhoneDB; PMID 24155668, 31776169, 32594024]
- GLS2+SLC1A3 complex acts on GRIK1+GRIK5 [CellChatDB, CellPhoneDB; PMID 24155668, 31776169, 32594024]
- GLS2+SLC1A6 complex acts on GRIK1+GRIK5 [CellChatDB, CellPhoneDB; PMID 24155668, 31776169, 32594024]
- GLS2+SLC1A7 complex acts on GRIK1+GRIK5 [CellChatDB, CellPhoneDB; PMID 24155668, 31776169, 32594024]
- GLS+SLC17A6 complex acts on GRIK1+GRIK5 [CellChatDB, CellPhoneDB; PMID 24155668, 31776169, 32594024]
- GLS+SLC17A7 complex acts on GRIK1+GRIK5 [CellChatDB, CellPhoneDB; PMID 24155668, 31776169, 32594024]
- GLS+SLC17A8 complex acts on GRIK1+GRIK5 [CellChatDB, CellPhoneDB; PMID 24155668, 31776169, 32594024]
- GLS+SLC1A1 complex acts on GRIK1+GRIK5 [CellChatDB, CellPhoneDB; PMID 24155668, 31776169, 32594024]
- GLS+SLC1A2 complex acts on GRIK1+GRIK5 [CellChatDB, CellPhoneDB; PMID 24155668, 31776169, 32594024]
- GLS+SLC1A3 complex acts on GRIK1+GRIK5 [CellChatDB, CellPhoneDB; PMID 24155668, 31776169, 32594024]
- GLS+SLC1A6 complex acts on GRIK1+GRIK5 [CellChatDB, CellPhoneDB; PMID 24155668, 31776169, 32594024]
- GLS+SLC1A7 complex acts on GRIK1+GRIK5 [CellChatDB, CellPhoneDB; PMID 24155668, 31776169, 32594024]

Intercellular roles and location: cell surface, ion channel, plasma membrane, receptor, transmembrane, transporter